GPR50 (G protein-coupled receptor 50)
Signalling relations curated in SPIKE. Organism: Homo sapiens.

Member of: Rhodopsin-alpha (family)
Interacts with: GNAI1 (IP) [PMID 16778767]; GPR50 [PMID 16778767]; GPR50 [PMID 16778767]; MT1A [PMID 16778767]; MT2A [PMID 16778767]